Ortholog: CUB domain-containing protein 2
KEGG ortholog K24792
Symbol: CDCP2

## Functional classification
- KEGG Orthology (KO) > Brite Hierarchies > Protein families: signaling and cellular processes > Domain-containing proteins not elsewhere classified
- Domain-containing proteins not elsewhere classified > Other domain-containing proteins > CUB domain-containing proteins

## Genes in model organisms
- Homo sapiens (human): CDCP2
- Mus musculus (house mouse): Cdcp2
- Rattus norvegicus (rat): Cdcp2
- Danio rerio (zebrafish): cdcp2

## References
- Li YJ et al. Investigation of the PARK10 gene in Parkinson disease. Ann Hum Genet 71:639-47 (2007) PMID:17388942
